Organism: Pseudomonas fluorescens (strain Pf0-1)

Sub-pathway: sn-glycerol 3-phosphate from glycerol
Step 1 of 1: Glycerol kinase, gene glpK (Pfl01_4532), UniProt Q3K7I5, EC 2.7.1.30
  glycerol + ATP = sn-glycerol 3-phosphate + ADP + H(+) [RHEA:21644]
  Regulation: Inhibited by fructose 1,6-bisphosphate (FBP).
  Function: Key enzyme in the regulation of glycerol uptake and metabolism. Catalyzes the phosphorylation of glycerol to yield sn-glycerol 3-phosphate.
  Evidence for the pathway: by sequence model

Pathway: glycerol degradation via glycerol kinase pathway (polyol metabolism) in Pseudomonas fluorescens (strain Pf0-1).
